A biochemical reaction

[Equation]
Bilirubin + NAD+ <=> Biliverdin + NADH + H+

[Compounds]
  NAD+ (C00003, C21H28N7O14P2)
  NADH (C00004, C21H29N7O14P2)
  H+ (C00080, H)
  Bilirubin (C00486, C33H36N4O6)
  Biliverdin (C00500, C33H34N4O6)

[Substrate-product pairs]
  NAD+ / NADH (RC00001)
  Bilirubin / Biliverdin (RC01983)

[Pathways]
  Porphyrin metabolism (map00860)
  Metabolic pathways (map01100)
  Biosynthesis of secondary metabolites (map01110)

Name of this reaction: bilirubin:NAD+ oxidoreductase
KEGG reaction R02391

[Enzymes]
  biliverdin reductase (EC 1.3.1.24)

[Orthologs]
  biliverdin reductase (BLVRA, bvdR, K00214): human BLVRA
  biliverdin reductase / flavin reductase (BLVRB, K05901): human BLVRB

[Comment]
  NADP+ (see R02393)

[Cross-references]
  RHEA: 15800
